A mathematical model


Rules and equations
- alpO2 = alphaO2 * O2mole * 0.001
- Dissolved = (Wrbc * Hct + Wplasma * (1 - Hct)) * alpO2 * time
- SHbO2 = (time / p50)^n / (1 + (time / p50)^n)
- O2Hb = SHbO2 * O2capRBC
- TotO2 = Dissolved + O2Hb
- O2capRBC = O2capHb * Hct * HbRBC * 2.22222

Parameters
alphaO2 = 1.35e-06 mmol/(mmHg*ml); Hct = 0.4; Wrbc = 0.65; HbRBC = 0.15 g/ml; O2mole = 22400 ml/mol; n = 2.7; O2capHb = 1.34 ml/g; Wplasma = 0.94; p50 = 26.8 mmHg

This is BloodO2_0 (Physiome JSim model).



MODEL NUMBER: 0034 MODEL NAME: BloodO2 SHORT DESCRIPTION: Oxygen Content of Blood at 37C, Hill model. Comment: One could use " KO2 = p50^(-2.7) mmHg^(-2.7), and then write: SHbO2 = (pO2^n*KO2)/(1+pO2^n*KO2); DETAILED DESCRIPTION: This model shows the summation of Hb-bound and dissolved oxygen in blood. Hematocrit can be varied. The water content of plasma and RBC are average values and will differ from states of over or underhydration, or hypo- or hyper-proteinemia. Other models may be subsituted for the Hill model for HbO saturations. The conditions assumed here are pH 7.4, pCO2 40 mmHg, Temperature 37C, 2,3 DPG at 4.35 mM. For other temperatures and pHs, levels of pCO2 and 2,3-DPG one should use the Dash 2004 model. For blood-tissue exchange kinetics the Dash 2006 model is to be used as it accounts for all of these influences and their effects along the length of the capillary.
SHORTCOMINGS/GENERAL COMMENTS: Compare saturation curve with the more general formulation of Dash and Bassingthwaighte which accounts for CO2, pH, DPG, and Temperature:
Dash RK and Bassingthwaighte JB. Blood HbO2 and HbCO2 dissociation curves at varied O2, CO2, pH, 2,3-DPG and temperature levels. Ann Biomed Eng 32(12): 1676-1693, 2004.
This model is used in blood-tissue exchange models (convection-diffusion-reaction models as described by:
Dash RK and Bassingthwaighte JB. Simultaneous blood-tissue exchange of oxygen, carbon dioxide, bicarbonate and hydrogen ion. Ann Biomed Eng 34(7): 1129-1148. 2006.
KEY WORDS: hemoglobin, oxygen, carbon dioxide, saturation, Haldane, Bohr, acidity, pH, blood gases, Hill equation, solubility, cooperativity, Data
REFERENCES: Adair GS. The hemoglobin system. VI. The oxygen dissociation curve of hemoglobin. J Biol Chem 63: 529-545, 1925.
Hill AV. The possible effects of the aggregation of the molecules of haemoglobin on its dissociation curves. J Physiol 40: iv-vii, 1910
Hill R: Oxygen dissociation curves of muscle hemoglobin. Proc Roy Soc Lond B 120: 472-480, 1936.
Roughton FJW, Deland EC, Kernohan JC, and Severinghaus JW: Some recent studies of the oxyhemoglobin dissociation curve of human blood under physiological conditions and the fitting of the Adair equation to the standard curve. In: Oxygen Affinity of Hemoglobin and Red Cell Acid Base Status. Proceedings of the Alfred Benzon Symposium IV Held at the Premises of the Royal Danish Academy of Sciences and Letters, Copenhagen 17-22 May, 1971, edited by Rorth M and Astrup P. Copenhagen: Munksgaard, 1972, p. 73-81.
Winslow RM, Swenberg M-L, Berger RL, Shrager RI, Luzzana M, Samaja M,and Rossi-Bernardi L: Oxygen equilibrium curve of normal human blood and its evaluation by Adair's equation. J Biol Chem 252: 2331-2337, 1977.
REVISION HISTORY: Original Author : JBB Date: Feb 2009 Revised for format and description 29dec09 Revised by : BEJ Date: 10/Jun/2010 Revision: 1) Update comments Revised by BEJ: Date: 26/Feb/14: add keyword Data